# ACVRL1
Organism: Homo sapiens
Modification: phosphorylation
Protein name: Activin receptor type-1-like

Substrates and sites (the sources may list a subunit or partner of the modifying enzyme):
ENG: Thr640 [PhosphoSite]; Ser646 [PhosphoSite]; Ser649 [PhosphoSite]; Thr654 [PhosphoSite]